Reaction: PMF (MNXM01) [side 1] + Dolichol phosphate (MNXM51499) [side 1] = PMF (MNXM01) [side 2] + Dolichol phosphate (MNXM51499) [side 2]
Mass and charge balanced. Transport between compartments.
Compounds:
- PMF (MNXM01; mnx:PMF), H, charge 1, SMILES [H+]
- Dolichol phosphate (MNXM51499; hmdb:HMDB0006353), C15H29O4P, charge 0, SMILES CC(C)=CCC/C(C)=C/CCC(C)CCOP(=O)(O)O

The same reaction in each source database:
- BiGG: Dolichol phosphate C15H27O4P [endoplasmic reticulum] + H+ [endoplasmic reticulum] = H+ [cytosol] + Dolichol phosphate C15H27O4P [cytosol]

Names: Dolichol phosphate endoplasmic reticular transport via proton symport

Source identifiers: BiGG DOLPt2er
MetaNetX MNXR97749
